quercetagetin
Homo sapiens, Comparative Toxicogenomics Database, MeSH C079163

Quercetagetin affects the activity of protein:
- PLA2G2A (PMID 8190018)
